Curated chemical-gene interactions, Comparative Toxicogenomics Database
Organism: Sus scrofa

Effects on cell and tissue processes:
- [deoxynivalenol affects fatty acid metabolic process] which affects the abundance of the compound, in Jejunum, Enterocytes, Cell Line (PMID 37257635)
- [Dietary Fats affects long-chain fatty acid metabolic process] which results in decreased abundance of the compound, in Ileum (PMID 31360149)
- [Dietary Fats affects long-chain fatty acid metabolic process] which results in increased abundance of the compound, in Colon (PMID 31360149)
- Dietary Fats inhibits the reaction [[Sodium Glutamate affects long-chain fatty acid metabolic process] which results in decreased abundance of the compound], in Cecum (PMID 31360149)
- [Sodium Glutamate affects long-chain fatty acid metabolic process] which results in decreased abundance of the compound, in Cecum (PMID 31360149)
- [Sodium Glutamate affects long-chain fatty acid metabolic process] which results in increased abundance of the compound, in Ileum (PMID 31360149)
- Sodium Glutamate inhibits the reaction [[Dietary Fats affects long-chain fatty acid metabolic process] which results in decreased abundance of the compound], in Ileum (PMID 31360149)
- Sodium Glutamate promotes the reaction [[Dietary Fats affects long-chain fatty acid metabolic process] which results in increased abundance of the compound], in Colon (PMID 31360149)
- [Bungarotoxins affects metabolic process] which results in increased abundance of the compound, in Serum (PMID 34343594)

Compound: stearic acid (MeSH C031183)
